Adenosine Triphosphate (part 2 of 8)
Homo sapiens, Comparative Toxicogenomics Database, MeSH D000255

- Niclosamide inhibits the reaction [Adenosine Triphosphate results in increased expression of FSCN1 mRNA] (PMID 29733962)
- Adenosine Triphosphate inhibits the reaction [[GAPDH protein co-treated with NAD co-treated with Glyceraldehyde 3-Phosphate co-treated with Glutathione] results in increased reduction of sodium arsenite analog] (PMID 15788719)
- oxophenylarsine inhibits the reaction [Adenosine Triphosphate results in increased secretion of GH1 protein] (PMID 12471042)
- Phosphatidylinositol 4,5-Diphosphate affects the reaction [Adenosine Triphosphate results in increased secretion of GH1 protein] (PMID 12471042)
- GJA1 protein mutant form results in increased export of Adenosine Triphosphate (PMID 17687502)
- GJA1 protein results in increased export of Adenosine Triphosphate (PMID 17687502)
- [Adenosine Triphosphate co-treated with lipopolysaccharide, Escherichia coli O111 B4] results in increased cleavage of GSDMD protein (PMID 37001609)
- Disulfiram inhibits the reaction [[Lipopolysaccharides co-treated with Adenosine Triphosphate] results in increased expression of GSDMD protein] (PMID 33851234)
- HK1 protein affects the reaction [[Adenosine Triphosphate co-treated with lipopolysaccharide, Escherichia coli O111 B4] results in increased cleavage of GSDMD protein] (PMID 37001609)
- HK1 protein affects the reaction [hydroxysafflor yellow A inhibits the reaction [[Adenosine Triphosphate co-treated with lipopolysaccharide, Escherichia coli O111 B4] results in increased cleavage of GSDMD protein]] (PMID 37001609)
- hydroxysafflor yellow A inhibits the reaction [[Adenosine Triphosphate co-treated with lipopolysaccharide, Escherichia coli O111 B4] results in increased cleavage of GSDMD protein] (PMID 37001609)
- [Lipopolysaccharides co-treated with Adenosine Triphosphate] results in increased cleavage of GSDMD protein (PMID 34217685)
- [Lipopolysaccharides co-treated with Adenosine Triphosphate] results in increased expression of GSDMD protein (PMID 33851234)
- Luteolin inhibits the reaction [[Lipopolysaccharides co-treated with Adenosine Triphosphate] results in increased cleavage of GSDMD protein] (PMID 34217685)
- [GSTP1 protein co-treated with Glutathione] inhibits the reaction [Adenosine Triphosphate results in increased activity of 2-hydroxyamino-1-methyl-6-phenylimidazo(4,5-b)pyridine] (PMID 11196146)
- [GSTP1 protein co-treated with Glutathione] inhibits the reaction [[Adenosine Triphosphate results in increased metabolism of 2-hydroxyamino-1-methyl-6-phenylimidazo(4,5-b)pyridine] which results in increased abundance of 2-amino-1-methyl-6-phenolimidazo(4,5-b)pyridine-DNA adduct] (PMID 11196146)
- Adenosine Triphosphate promotes the reaction [Cesium-137 results in increased expression of and affects the localization of H2AX protein modified form] (PMID 32941855)
- AZ10606120 inhibits the reaction [Adenosine Triphosphate promotes the reaction [Cesium-137 results in increased expression of and affects the localization of H2AX protein modified form]] (PMID 32941855)
- pyridoxal phosphate-6-azophenyl-2',4'-disulfonic acid inhibits the reaction [Adenosine Triphosphate promotes the reaction [Cesium-137 results in increased expression of and affects the localization of H2AX protein modified form]] (PMID 32941855)
- U 0126 inhibits the reaction [Adenosine Triphosphate promotes the reaction [Cesium-137 results in increased expression of and affects the localization of H2AX protein modified form]] (PMID 32941855)
- [Curcumin binds to 4-bis(2-chloroethyl)aminobenzaldehyde] inhibits the reaction [HCK protein binds to Adenosine Triphosphate] (PMID 33617879)
- HCK protein binds to Adenosine Triphosphate (PMID 33617879)
- Adenosine Triphosphate inhibits the reaction [protoporphyrin IX results in decreased activity of HIF1A protein] (PMID 23624237)
- [Adenosine Triphosphate co-treated with lipopolysaccharide, Escherichia coli O111 B4] results in increased expression of HK1 protein (PMID 37001609)
- HK1 protein affects the reaction [[Adenosine Triphosphate co-treated with lipopolysaccharide, Escherichia coli O111 B4] results in increased secretion of IL1B protein] (PMID 37001609)
- HK1 protein affects the reaction [hydroxysafflor yellow A inhibits the reaction [[Adenosine Triphosphate co-treated with lipopolysaccharide, Escherichia coli O111 B4] results in increased secretion of IL1B protein]] (PMID 37001609)
- hydroxysafflor yellow A inhibits the reaction [[Adenosine Triphosphate co-treated with lipopolysaccharide, Escherichia coli O111 B4] results in increased expression of HK1 protein] (PMID 37001609)
- [Lipopolysaccharides co-treated with Adenosine Triphosphate] results in decreased expression of HMOX1 protein (PMID 38135199)
- [Lipopolysaccharides co-treated with Adenosine Triphosphate] results in increased expression of HMOX1 protein (PMID 34217685)
- Luteolin promotes the reaction [[Lipopolysaccharides co-treated with Adenosine Triphosphate] results in increased expression of HMOX1 protein] (PMID 34217685)
- malvidin inhibits the reaction [[Lipopolysaccharides co-treated with Adenosine Triphosphate] results in decreased expression of HMOX1 protein] (PMID 38135199)
- SR18292 inhibits the reaction [malvidin inhibits the reaction [[Lipopolysaccharides co-treated with Adenosine Triphosphate] results in decreased expression of HMOX1 protein]] (PMID 38135199)
- [Adenosine Triphosphate co-treated with Lipopolysaccharides] results in increased expression of HSPA5 mRNA (PMID 24149798)
- [Adenosine Triphosphate co-treated with Lipopolysaccharides] results in increased expression of HSPA5 protein (PMID 24149798)
- Resveratrol inhibits the reaction [[Adenosine Triphosphate co-treated with Lipopolysaccharides] results in increased expression of HSPA5 mRNA] (PMID 24149798)
- Resveratrol inhibits the reaction [[Adenosine Triphosphate co-treated with Lipopolysaccharides] results in increased expression of HSPA5 protein] (PMID 24149798)
- Adenosine Triphosphate inhibits the reaction [Fructose results in increased expression of ICAM1 protein] (PMID 18508964)
- Adenosine Triphosphate inhibits the reaction [Lipopolysaccharides results in increased expression of IL12B protein] (PMID 17707769)
- [Adenosine Triphosphate co-treated with K-12 lipopolysaccharide] results in increased secretion of IL18 protein (PMID 17404311)
- [Disulfiram co-treated with Adenosine Triphosphate] inhibits the reaction [[Lipopolysaccharides co-treated with Adenosine Triphosphate] results in increased secretion of IL18 protein] (PMID 33579316)
- Disulfiram inhibits the reaction [[Lipopolysaccharides co-treated with Adenosine Triphosphate] results in increased secretion of IL18 protein] (PMID 33851234)
- [Lipopolysaccharides co-treated with Adenosine Triphosphate] results in increased expression of and results in increased secretion of IL18 protein (PMID 26431797)
- [Lipopolysaccharides co-treated with Adenosine Triphosphate] results in increased expression of IL18 mRNA (PMID 24149798, 26431797)
- [Lipopolysaccharides co-treated with Adenosine Triphosphate] results in increased expression of IL18 protein (PMID 36847822)
- [Lipopolysaccharides co-treated with Adenosine Triphosphate] results in increased secretion of IL18 protein (PMID 24149798, 31993881, 33579316)
- Resveratrol promotes the reaction [[Lipopolysaccharides co-treated with Adenosine Triphosphate] results in increased expression of IL18 mRNA] (PMID 24149798)
- Resveratrol promotes the reaction [[Lipopolysaccharides co-treated with Adenosine Triphosphate] results in increased secretion of IL18 protein] (PMID 24149798)
- ubiquinone-O inhibits the reaction [[Lipopolysaccharides co-treated with Adenosine Triphosphate] results in increased expression of IL18 protein] (PMID 36847822)
- 2-(1,3-benzodioxol-5-yl)-N-(5-methyl-4-(1-(2-methylbenzoyl)-2,3-dihydroindol-5-yl)-1,3-thiazol-2-yl)acetamide inhibits the reaction [malvidin inhibits the reaction [[Lipopolysaccharides co-treated with Adenosine Triphosphate] results in increased cleavage of and results in increased secretion of IL1B protein]] (PMID 38135199)
- 3-(5-(2,3-dichlorophenyl)-1H-tetrazol-1-yl)methylpyridine inhibits the reaction [[lipopolysaccharide, Escherichia coli O111 B4 co-treated with Adenosine Triphosphate] results in increased secretion of IL1B protein] (PMID 32721574)
- [Adenosine Triphosphate co-treated with K-12 lipopolysaccharide] results in increased secretion of IL1B protein modified form (PMID 17404311)
- [Adenosine Triphosphate co-treated with lipopolysaccharide, E coli O55-B5] results in increased expression of IL1B mRNA (PMID 33524445)
- [Adenosine Triphosphate co-treated with lipopolysaccharide, Escherichia coli O111 B4] results in increased cleavage of IL1B protein (PMID 37001609)
- [Adenosine Triphosphate co-treated with lipopolysaccharide, Escherichia coli O111 B4] results in increased secretion of IL1B protein (PMID 37001609)
- Adenosine Triphosphate promotes the reaction [lipopolysaccharide, Escherichia coli O111 B4 results in increased secretion of IL1B protein] (PMID 32721574)
- Adenosine Triphosphate promotes the reaction [Lipopolysaccharides results in increased secretion of IL1B protein] (PMID 26968431)
- Adenosine Triphosphate results in increased cleavage of and results in increased secretion of IL1B protein (PMID 29960001)
- Apigenin inhibits the reaction [Adenosine Triphosphate results in increased cleavage of and results in increased secretion of IL1B protein] (PMID 29960001)
- [Cadmium co-treated with Adenosine Triphosphate] results in increased expression of and results in increased secretion of IL1B protein (PMID 31463135)
- Carbonyl Cyanide m-Chlorophenyl Hydrazone inhibits the reaction [[Adenosine Triphosphate co-treated with lipopolysaccharide, E coli O55-B5] results in increased expression of IL1B mRNA] (PMID 33524445)
- dapansutrile inhibits the reaction [[lipopolysaccharide, E coli O55-B5 co-treated with Adenosine Triphosphate] results in increased secretion of IL1B protein] (PMID 29378952)
- [Disulfiram co-treated with Adenosine Triphosphate] inhibits the reaction [[Lipopolysaccharides co-treated with Adenosine Triphosphate] results in increased secretion of IL1B protein] (PMID 33579316)
- Disulfiram inhibits the reaction [[Lipopolysaccharides co-treated with Adenosine Triphosphate] results in increased secretion of IL1B protein] (PMID 33851234)
- ethyl 6-(N-(2-chloro-4-fluorophenyl)sulfamoyl)cyclohex-1-ene-1-carboxylate inhibits the reaction [[lipopolysaccharide, Escherichia coli O111 B4 co-treated with Adenosine Triphosphate] results in increased secretion of IL1B protein] (PMID 32721574)
- flavone analog inhibits the reaction [Adenosine Triphosphate results in increased cleavage of and results in increased secretion of IL1B protein] (PMID 29960001)
- hydroxysafflor yellow A inhibits the reaction [[Adenosine Triphosphate co-treated with lipopolysaccharide, Escherichia coli O111 B4] results in increased cleavage of IL1B protein] (PMID 37001609)
- hydroxysafflor yellow A inhibits the reaction [[Adenosine Triphosphate co-treated with lipopolysaccharide, Escherichia coli O111 B4] results in increased secretion of IL1B protein] (PMID 37001609)
- KN 62 inhibits the reaction [[Lipopolysaccharides co-treated with Adenosine Triphosphate] results in increased cleavage of IL1B protein] (PMID 26586371)
- L 709049 inhibits the reaction [[lipopolysaccharide, Escherichia coli O111 B4 co-treated with Adenosine Triphosphate] results in increased secretion of IL1B protein] (PMID 32721574)
- [lipopolysaccharide, E coli O55-B5 co-treated with Adenosine Triphosphate] results in increased expression of and results in increased secretion of IL1B protein (PMID 29378952)
- [lipopolysaccharide, E coli O55-B5 co-treated with Adenosine Triphosphate] results in increased expression of IL1B mRNA (PMID 29378952)
- [lipopolysaccharide, Escherichia coli O111 B4 co-treated with Adenosine Triphosphate] results in increased cleavage of IL1B protein (PMID 38401882)
- [lipopolysaccharide, Escherichia coli O111 B4 co-treated with Adenosine Triphosphate] results in increased secretion of IL1B protein (PMID 32721574)
- [Lipopolysaccharides co-treated with Adenosine Triphosphate] results in increased cleavage of and results in increased secretion of IL1B protein (PMID 18604214, 38135199)
- [Lipopolysaccharides co-treated with Adenosine Triphosphate] results in increased cleavage of IL1B protein (PMID 26586371)
- [Lipopolysaccharides co-treated with Adenosine Triphosphate] results in increased expression of and results in increased cleavage of and results in increased secretion of IL1B protein (PMID 26431797)
- [Lipopolysaccharides co-treated with Adenosine Triphosphate] results in increased expression of and results in increased secretion of IL1B protein (PMID 24149798)
- [Lipopolysaccharides co-treated with Adenosine Triphosphate] results in increased expression of IL1B mRNA (PMID 24149798, 26431797, 36847822)
- [Lipopolysaccharides co-treated with Adenosine Triphosphate] results in increased expression of IL1B protein (PMID 34217685)
- [Lipopolysaccharides co-treated with Adenosine Triphosphate] results in increased secretion of IL1B protein (PMID 24149798, 31993881, 33579316)
- Luteolin inhibits the reaction [[Lipopolysaccharides co-treated with Adenosine Triphosphate] results in increased expression of IL1B protein] (PMID 34217685)
- malvidin inhibits the reaction [[Lipopolysaccharides co-treated with Adenosine Triphosphate] results in increased cleavage of and results in increased secretion of IL1B protein] (PMID 38135199)
- mitochondrial uncoupler BAM15 inhibits the reaction [[Adenosine Triphosphate co-treated with lipopolysaccharide, E coli O55-B5] results in increased expression of IL1B mRNA] (PMID 33524445)
- MitoTEMPO inhibits the reaction [[Tetradecanoylphorbol Acetate co-treated with Adenosine Triphosphate] results in increased secretion of IL1B protein] (PMID 24158569)
- N-(1,2,3,5,6,7-hexahydro-S-indacen-4-ylcarbamoyl)-4-(2-hydroxy-2-propanyl)-2-furansulfonamide affects the reaction [[lipopolysaccharide, Escherichia coli O111 B4 co-treated with Adenosine Triphosphate] results in increased cleavage of IL1B protein] (PMID 38401882)
- N-(1,2,3,5,6,7-hexahydro-S-indacen-4-ylcarbamoyl)-4-(2-hydroxy-2-propanyl)-2-furansulfonamide inhibits the reaction [[lipopolysaccharide, Escherichia coli O111 B4 co-treated with Adenosine Triphosphate] results in increased secretion of IL1B protein] (PMID 32721574)
- neoisoliquiritin affects the reaction [[lipopolysaccharide, Escherichia coli O111 B4 co-treated with Adenosine Triphosphate] results in increased cleavage of IL1B protein] (PMID 38401882)
- Niclosamide inhibits the reaction [[Adenosine Triphosphate co-treated with lipopolysaccharide, E coli O55-B5] results in increased expression of IL1B mRNA] (PMID 33524445)
- Resveratrol inhibits the reaction [[Lipopolysaccharides co-treated with Adenosine Triphosphate] results in increased expression of and results in increased secretion of IL1B protein] (PMID 24149798)
- Resveratrol inhibits the reaction [[Lipopolysaccharides co-treated with Adenosine Triphosphate] results in increased expression of IL1B mRNA] (PMID 24149798)
- Resveratrol promotes the reaction [[Lipopolysaccharides co-treated with Adenosine Triphosphate] results in increased secretion of IL1B protein] (PMID 24149798)
- SR18292 inhibits the reaction [malvidin inhibits the reaction [[Lipopolysaccharides co-treated with Adenosine Triphosphate] results in increased cleavage of and results in increased secretion of IL1B protein]] (PMID 38135199)
- [Tetradecanoylphorbol Acetate co-treated with Adenosine Triphosphate] results in increased secretion of IL1B protein (PMID 24158569)
- tyrosyl-valyl-alanyl-aspartic acid fluoromethyl ketone analog inhibits the reaction [Adenosine Triphosphate results in increased cleavage of and results in increased secretion of IL1B protein] (PMID 29960001)
- ubiquinone-O inhibits the reaction [[Lipopolysaccharides co-treated with Adenosine Triphosphate] results in increased expression of IL1B mRNA] (PMID 36847822)
- [Adenosine Triphosphate co-treated with lipopolysaccharide, Escherichia coli O111 B4] results in increased secretion of IL6 protein (PMID 37001609)
- Adenosine Triphosphate inhibits the reaction [Lipopolysaccharides results in increased expression of IL6 protein] (PMID 17707769)
- Disulfiram inhibits the reaction [[Lipopolysaccharides co-treated with Adenosine Triphosphate] results in increased secretion of IL6 protein] (PMID 33851234)
- hydroxysafflor yellow A inhibits the reaction [[Adenosine Triphosphate co-treated with lipopolysaccharide, Escherichia coli O111 B4] results in increased secretion of IL6 protein] (PMID 37001609)
- [Lipopolysaccharides co-treated with Adenosine Triphosphate] results in increased secretion of IL6 protein (PMID 33851234)
- NF157 compound inhibits the reaction [Adenosine Triphosphate results in increased expression of IL6 protein] (PMID 24793913)
- sodium arsenite promotes the reaction [Adenosine Triphosphate results in increased expression of IL6 protein] (PMID 26104857)
- Suramin inhibits the reaction [Adenosine Triphosphate results in increased expression of IL6 protein] (PMID 24793913)
- [ammonium ferrous sulfate results in increased activity of INS protein modified form] which results in increased secretion of Adenosine Triphosphate (PMID 17965850)
- [chromic chloride results in increased activity of INS protein modified form] which results in increased secretion of Adenosine Triphosphate (PMID 17965850)
- INS protein inhibits the reaction [Acetaminophen results in decreased abundance of Adenosine Triphosphate] (PMID 26739624)
- Mannose inhibits the reaction [[chromic chloride results in increased activity of INS protein modified form] which results in increased secretion of Adenosine Triphosphate] (PMID 17965850)
- Phloretin inhibits the reaction [[chromic chloride results in increased activity of INS protein modified form] which results in increased secretion of Adenosine Triphosphate] (PMID 17965850)
- Adenosine Triphosphate promotes the reaction [ITGB1BP2 protein binds to PPP5C protein] (PMID 23184943)
- Adenosine Triphosphate promotes the reaction [ITGB1BP2 protein binds to SUGT1 protein] (PMID 23184943)
- Calcium promotes the reaction [Adenosine Triphosphate promotes the reaction [ITGB1BP2 protein binds to SUGT1 protein]] (PMID 23184943)
- [Adenosine Triphosphate co-treated with Lipopolysaccharides] results in increased expression of JUN protein (PMID 24149798)
- Resveratrol inhibits the reaction [[Adenosine Triphosphate co-treated with Lipopolysaccharides] results in increased expression of JUN protein] (PMID 24149798)
- KCND2 protein results in increased abundance of Adenosine Triphosphate (PMID 34418280)
- [[MIR23B mRNA binds to KCND2 3' UTR] which results in decreased expression of KCND2 protein] which results in decreased abundance of Adenosine Triphosphate (PMID 34418280, 34418280)
- KHK protein promotes the reaction [Fructose results in decreased abundance of Adenosine Triphosphate] (PMID 19158351)
- Adenosine Triphosphate inhibits the reaction [zinc chloride results in decreased activity of KIF5A protein] (PMID 28122263)
- Cadmium Chloride inhibits the reaction [KIF5A protein results in increased hydrolysis of Adenosine Triphosphate] (PMID 24239783)
- Egtazic Acid inhibits the reaction [Cadmium Chloride inhibits the reaction [KIF5A protein results in increased hydrolysis of Adenosine Triphosphate]] (PMID 24239783)
- KIF5A protein results in increased hydrolysis of Adenosine Triphosphate (PMID 24239783)
- LPL protein affects the susceptibility to Adenosine Triphosphate (PMID 11786490)
- 1-(6-((3-methoxyestra-1,3,5(10)-trien-17-yl)amino)hexyl)-1H-pyrrole-2,5-dione inhibits the reaction [Adenosine Triphosphate results in increased phosphorylation of MAPK1 protein] (PMID 15034929)
- [Alcohols co-treated with Adenosine Triphosphate] results in increased activity of MAPK1 protein (PMID 24300283)
- Alcohols inhibits the reaction [Adenosine Triphosphate results in increased activity of MAPK1 protein] (PMID 24300283)
- AZ10606120 inhibits the reaction [Adenosine Triphosphate promotes the reaction [Cesium-137 results in increased phosphorylation of MAPK1 protein]] (PMID 32941855)
- sodium arsenite promotes the reaction [Adenosine Triphosphate results in increased phosphorylation of MAPK1 protein] (PMID 26104857)
- 1-(6-((3-methoxyestra-1,3,5(10)-trien-17-yl)amino)hexyl)-1H-pyrrole-2,5-dione inhibits the reaction [Adenosine Triphosphate results in increased phosphorylation of MAPK3 protein] (PMID 15034929)
- [Alcohols co-treated with Adenosine Triphosphate] results in increased activity of MAPK3 protein (PMID 24300283)
- Alcohols inhibits the reaction [Adenosine Triphosphate results in increased activity of MAPK3 protein] (PMID 24300283)
- AZ10606120 inhibits the reaction [Adenosine Triphosphate promotes the reaction [Cesium-137 results in increased phosphorylation of MAPK3 protein]] (PMID 32941855)
- sodium arsenite promotes the reaction [Adenosine Triphosphate results in increased phosphorylation of MAPK3 protein] (PMID 26104857)
- MAPT protein mutant form results in decreased abundance of Adenosine Triphosphate (PMID 39172838)
- PF-06840003 inhibits the reaction [MAPT protein mutant form results in decreased abundance of Adenosine Triphosphate] (PMID 39172838)
- MFN2 protein inhibits the reaction [TNF protein results in decreased chemical synthesis of Adenosine Triphosphate] (PMID 24898700)
- MIR23B mRNA results in decreased abundance of Adenosine Triphosphate (PMID 34418280)
- [Lipopolysaccharides co-treated with Adenosine Triphosphate] results in increased expression of MMP2 mRNA (PMID 36847822)
- ubiquinone-O inhibits the reaction [[Lipopolysaccharides co-treated with Adenosine Triphosphate] results in increased expression of MMP2 mRNA] (PMID 36847822)
- [Lipopolysaccharides co-treated with Adenosine Triphosphate] results in increased expression of MMP9 mRNA (PMID 36847822)
- ubiquinone-O inhibits the reaction [[Lipopolysaccharides co-treated with Adenosine Triphosphate] results in increased expression of MMP9 mRNA] (PMID 36847822)
- MVD protein results in increased hydrolysis of Adenosine Triphosphate (PMID 9392419)
- 3,3-dimethylallyl pyrophosphate inhibits the reaction [MVK protein results in increased hydrolysis of Adenosine Triphosphate] (PMID 9392419)
- dolichol monophosphate inhibits the reaction [MVK protein results in increased hydrolysis of Adenosine Triphosphate] (PMID 9392419)
- Farnesol inhibits the reaction [MVK protein results in increased hydrolysis of Adenosine Triphosphate] (PMID 9392419)
- farnesyl pyrophosphate inhibits the reaction [MVK protein results in increased hydrolysis of Adenosine Triphosphate] (PMID 9392419)
- geranyl diphosphate inhibits the reaction [MVK protein results in increased hydrolysis of Adenosine Triphosphate] (PMID 9392419)
- geranylgeranyl pyrophosphate inhibits the reaction [MVK protein results in increased hydrolysis of Adenosine Triphosphate] (PMID 9392419)
- isopentenyl pyrophosphate inhibits the reaction [MVK protein results in increased hydrolysis of Adenosine Triphosphate] (PMID 9392419)
- MVK protein results in increased hydrolysis of Adenosine Triphosphate (PMID 9392419)
- MYH7 gene mutant form results in increased abundance of Adenosine Triphosphate (PMID 29741611)
- [Ammonium Chloride co-treated with nicotinic acid adenine dinucleotide co-treated with Adenosine Triphosphate] results in increased activity of NADSYN1 protein (PMID 12547821)
- [NADSYN1 protein co-treated with Ammonium Chloride co-treated with nicotinic acid adenine dinucleotide co-treated with Adenosine Triphosphate] results in increased chemical synthesis of NAD (PMID 12547821)
- [Lipopolysaccharides co-treated with Adenosine Triphosphate] affects the localization of NFE2L2 protein (PMID 34217685)
- [Lipopolysaccharides co-treated with Adenosine Triphosphate] inhibits the reaction [PPARGC1A protein binds to NFE2L2 protein] (PMID 38135199)
- [Lipopolysaccharides co-treated with Adenosine Triphosphate] results in decreased expression of NFE2L2 protein (PMID 38135199)
- Luteolin promotes the reaction [[Lipopolysaccharides co-treated with Adenosine Triphosphate] affects the localization of NFE2L2 protein] (PMID 34217685)
- malvidin inhibits the reaction [[Lipopolysaccharides co-treated with Adenosine Triphosphate] inhibits the reaction [PPARGC1A protein binds to NFE2L2 protein]] (PMID 38135199)
- malvidin inhibits the reaction [[Lipopolysaccharides co-treated with Adenosine Triphosphate] results in decreased expression of NFE2L2 protein] (PMID 38135199)
- SR18292 inhibits the reaction [malvidin inhibits the reaction [[Lipopolysaccharides co-treated with Adenosine Triphosphate] results in decreased expression of NFE2L2 protein]] (PMID 38135199)
- [Adenosine Triphosphate co-treated with Lipopolysaccharides] affects the localization of NFKBIA protein (PMID 24149798)
- Resveratrol inhibits the reaction [[Adenosine Triphosphate co-treated with Lipopolysaccharides] affects the localization of NFKBIA protein] (PMID 24149798)
- [Lipopolysaccharides co-treated with Adenosine Triphosphate co-treated with Resveratrol] results in increased expression of NLRP1 mRNA (PMID 24149798)
- 2-(1,3-benzodioxol-5-yl)-N-(5-methyl-4-(1-(2-methylbenzoyl)-2,3-dihydroindol-5-yl)-1,3-thiazol-2-yl)acetamide inhibits the reaction [malvidin inhibits the reaction [[Lipopolysaccharides co-treated with Adenosine Triphosphate] results in increased expression of NLRP3 protein]] (PMID 38135199)
- Acetylcysteine inhibits the reaction [[Lipopolysaccharides co-treated with Adenosine Triphosphate] results in increased expression of NLRP3 protein] (PMID 34217685)
- [Adenosine Triphosphate co-treated with lipopolysaccharide, E coli O55-B5] results in increased expression of NLRP3 protein (PMID 33524445)
- [Adenosine Triphosphate co-treated with lipopolysaccharide, Escherichia coli O111 B4] results in increased expression of NLRP3 protein (PMID 37001609)
- [Adenosine Triphosphate co-treated with Lipopolysaccharides] results in increased activity of NLRP3 protein (PMID 18604214)
- Carbonyl Cyanide m-Chlorophenyl Hydrazone inhibits the reaction [[Adenosine Triphosphate co-treated with lipopolysaccharide, E coli O55-B5] results in increased expression of NLRP3 protein] (PMID 33524445)
- KN 62 inhibits the reaction [[Lipopolysaccharides co-treated with Adenosine Triphosphate] results in increased expression of NLRP3 protein] (PMID 26586371)
- [lipopolysaccharide, E coli O55-B5 co-treated with Adenosine Triphosphate] results in increased expression of NLRP3 mRNA (PMID 29378952)
- [lipopolysaccharide, Escherichia coli O111 B4 co-treated with Adenosine Triphosphate] results in increased expression of NLRP3 protein (PMID 32721574, 38401882)
- [Lipopolysaccharides co-treated with Adenosine Triphosphate co-treated with Resveratrol] results in increased expression of NLRP3 mRNA (PMID 24149798)
